MNXR199598: 3beta,22alpha-dihydroxysteroid 3-dehydrogenase

Reaction: 6-deoxo-28-norteasterone (MNXM1376320) + a reduced flavin (MNXM728238) + O2 (MNXM735438) = 3-dehydro-6-deoxo-28-norteasterone (MNXM1376323) + an oxidized flavin (MNXM729100) + 2 H2O (WATER)
Not balanced or not checked.
EC numbers: 1.14.19.79 (3beta,22alpha-dihydroxysteroid 3-dehydrogenase)

The same reaction in each source database:
- MetaCyc RXN-22863: 6-deoxo-28-norteasterone + dioxygen + a reduced [NADPH-hemoprotein reductase] => 3-dehydro-6-deoxo-28-norteasterone + 2 H2O + an oxidized [NADPH-hemoprotein reductase]
